# progranulin
KEGG ortholog K23879
Symbol: GRN

## Diseases
Frontotemporal lobar degeneration (H00078)
Neuronal ceroid lipofuscinosis (H00149)

## Functional classification
KEGG Orthology (KO) > Brite Hierarchies > Protein families: genetic information processing > Membrane trafficking
Membrane trafficking > Endosome - Lysosome transport > Others > Others

## Genes in model organisms
Homo sapiens (human): GRN
Mus musculus (house mouse): Grn
Caenorhabditis elegans (nematode): pgrn-1
Rattus norvegicus (rat): Grn
Danio rerio (zebrafish): grnb, grna

## References
Plowman GD et al. The epithelin precursor encodes two proteins with opposing activities on epithelial cell growth. J Biol Chem 267:13073-8 (1992) PMID:1618805
